Relations of Homo sapiens ARHGAP33 in PhosphoSitePlus, through Pathway Commons

ARHGAP33 has its phosphorylation controlled by FYN [PMID 16777849].